Organism: Rhodococcus erythropolis (strain PR4 / NBRC 100887)

Sub-pathway: 4-methyl-5-(2-phosphoethyl)-thiazole from 5-(2-hydroxyethyl)-4-methylthiazole
Step 1 of 1: Hydroxyethylthiazole kinase, gene thiM (RER_36400), UniProt C1A163, EC 2.7.1.50
  5-(2-hydroxyethyl)-4-methylthiazole + ATP = 4-methyl-5-(2-phosphooxyethyl)-thiazole + ADP + H(+) [RHEA:24212]
  Cofactors: Mg(2+)
  Function: Catalyzes the phosphorylation of the hydroxyl group of 4-methyl-5-beta-hydroxyethylthiazole (THZ).
  Evidence for the pathway: by sequence model

Pathway: thiamine diphosphate biosynthesis (cofactor biosynthesis) in Rhodococcus erythropolis (strain PR4 / NBRC 100887).
